Increase, Reactive oxygen species leads to Oxidation of membrane lipids
Key event relationship 3513, AOP-Wiki
Upstream event: Increase, Reactive oxygen species
Downstream event: Oxidation of membrane lipids

Taxa (evidence): human (high)
Life stages: All life stages (high)
Sex: Mixed (high)

Part of:
- Adverse outcome pathway on photochemical toxicity initiated by light exposure (AOP 282)

Description:
Some photoactivated chemicals can generate reactive oxygen species (ROS) after photoactivation of chemicals by irradiation of light (290–700 nm). ROS generated from photoactivated chemicals can react with membrane lipids and lead to oxidation of membrane lipids.

Biological plausibility:
Photoactivated chemicals generate ROS, and the ROS-generating chemicals cause lipid peroxidation under exposure to light (290–700 nm) in chemical and biological systems (Girotti, 1990, 2001, Onoue and Tsuda, 2006).

Empirical evidence:
Lipid peroxidation was occurred by ROS-generating chemicals under exposure to simulated sunlight (Onoue et al. , 2011, Onoue and Tsuda, 2006).
A photoreactive chemical indicated dose-dependent increases in ROS generation and lipid peroxidation after exposure to a fixed dose of simulated sunlight (Seto et al. , 2013).

Taxonomic applicability:
Chemicals: This KER applies to a wide range of chemicals. The chemicals absorb photon energy from light within the range of light (290-700 nm) (ICH, 2014, Onoue and Tsuda, 2006).
Sex: This KER applies to both males and females.
Life stages: The relevant life stages for this KER are all life stages after born.
Taxonomic: This KER mainly applies to human.

References:
Girotti AW. Photodynamic lipid peroxidation in biological systems. Photochem Photobiol. 1990;51:497-509.
Girotti AW. Photosensitized oxidation of membrane lipids: reaction pathways, cytotoxic effects, and cytoprotective mechanisms. J Photochem Photobiol B. 2001;63:103-13.
ICH. ICH Guideline S10 Guidance on Photosafety Evaluation of Pharmaceuticals.: International Council on Harmonisation of Technical Requirements for Registration of Pharmaceuticals for Human Use; 2014.
Onoue S, Seto Y, Ochi M, Inoue R, Ito H, Hatano T, et al. In vitro photochemical and phototoxicological characterization of major constituents in St. John's Wort (Hypericum perforatum) extracts. Phytochemistry. 2011;72:1814-20.
Onoue S, Tsuda Y. Analytical studies on the prediction of photosensitive/phototoxic potential of pharmaceutical substances. Pharmaceutical research. 2006;23:156-64.
Seto Y, Inoue R, Kato M, Yamada S, Onoue S. Photosafety assessments on pirfenidone: photochemical, photobiological, and pharmacokinetic characterization. J Photochem Photobiol B. 2013;120:44-51.